ethoprop
Rattus norvegicus, Comparative Toxicogenomics Database, MeSH C001182

Ethoprop results in decreased activity of protein:
- Ache (PMID 33720374)
